Organism: Homo sapiens
Assembly: Heterotetramer

Components:
1. NXF3 (Nuclear RNA export factor 3, UniProt Q9H4D5), 2 copies
2. NXT1 (NTF2-related export protein 1, UniProt Q9UKK6), 2 copies

hu.MAP: huMAP3_02097.1
Evidence: biological system reconstruction evidence based on paralogy evidence used in manual assertion (ECO:0005546)
References: PMID 25628361

Complex: NXF3-NXT1 mRNA nuclear export factor complex
Complex Portal accession: CPX-2436

Mediates the export of bulk mRNA through direct interactions with both the mRNA cargo and nuclear pore proteins that contain characteristic phenylalanine-glycine repeating sequence motifs (FG-nucleoporins or FG-nups).

Properties: Two copies of the NXF3-NXT1 heterodimer form an intimate domain-swapped dimer in which the linkers between the NXF3 RRM and NTF2-like RNA binding motifs interact with NXT1, generating a 2-fold symmetric flat platform in which the NXT1 RNA-binding motif NTF2 is arranged on one face with those from NXF3. The FG nucleoporin binding sites are also placed in a structurally compatible location with respect to the proposed RNA binding surface.

Gene Ontology: mRNA binding (GO:0003729); nucleus (GO:0005634); mRNA export from nucleus (GO:0006406); nuclear RNA export factor complex (GO:0042272)